Cimap1a (MGI:MGI:1916537)
GO-CAM causal activity model. Organism: Mus musculus.

Annotated activities:
- Cimap1a has no recorded molecular function [no data found: GO_REF:0000015]
- Cimap1a has no recorded biological process [no data found: GO_REF:0000015]
Other statements:
- Cimap1a (located in outer dense fiber) [direct assay: PMID 12079992]